Text mining of the figure suggests these Homo sapiens genes: MTOR, CDH11, CDH1, CDH2

Caption: The 2D cell culture environment and 3D cell culture environment reacted to rapamycin and BCG treatment, and there were strong differences. The mTOR signal pathway was more highly blocked by rapamycin in 2D than in 3D. The secretion of IL-6, IL-12, and IFN-γ, which are antitumor cytokines, due to BCG was also increased more in 2D than in 3D, resulting in an enhanced antitumor effect on bladder cancer cells. This indicates that our model confirms the secretion of E-cadherin and N-cadherin and shows the difference in drug resistance according to the difference in the intensity of cell-to-cell interaction. The results provide a rationale for evaluating drugs using the 3D cell culture environment.
Paper: Structure establishment of three-dimensional (3D) cell culture printing model for bladder cancer. Myeong Joo Kim, et al. PLoS One. 2019;14(10):e0223689. PMC6804961, F6
Pathway figure: Structure establishment of three-dimensional (3D) cell culture printing model for bladder cancer
